U4/U6 x U5 tri-snRNP complex
Organism: Saccharomyces cerevisiae S288C
Source: CYC2008 curated catalogue

Subunits:
- BRR2
- DIB1
- LSM2
- LSM3
- LSM4
- LSM5
- LSM6
- LSM7
- LSM8
- PRP18
- PRP3
- PRP31
- PRP38
- PRP4
- PRP6
- PRP8
- SMB1
- SMD1
- SMD2
- SMD3
- SME1
- SMX2
- SMX3
- SNU114
- SNU13
- SNU23
- SNU66
- SPP381

Method: Affinity Capture-MS
References: PMID 11720284